RNA Interference Screen Identifies Abl Kinase and PDGFR Signaling in Chlamydia trachomatis Entry
RNA Interference Screen Identifies Abl Kinase and PDGFR Signaling in Chlamydia trachomatis Entry. Cherilyn A. Elwell, et al. PLoS Pathog. 2008 Mar;4(3):e1000021. PMC2267011, F10

EBs bind to and activate PDGFRβ, possibly via heparan sulfate and/or PDGF. Abl kinase is recruited to and activated at the site of EB binding in a PDGFRβ-independent manner and phosphorylates TARP. The combined activation of PDGFRβ and Abl kinase leads to phosphorylation and activation of Vav2, WAVE2, and Cortactin. Rac and Arp 2/3 are recruited to the site of entry, possibly through interaction with TARP or via PDGFRβ and/or Abl kinase signaling. Actin polymerization is stimulated through the WAVE2/Arp2/3 pathway, Cortactin/Arp2/3 pathway, and/or directly by TARP. Other receptors and pathways converge and/or synergize with these molecules to ensure efficient Rac and Arp2/3 activation for C. trachomatis uptake.
